Relations of Homo sapiens DHDDS in Comparative Toxicogenomics Database, through Pathway Commons
Pathway Commons computed the links between genes from records about chemicals. Many just mean that two genes share a chemical or a treatment in the cited papers.

DHDDS is affected by Arsenic [PMID 25304211]; CGP 52608 [PMID 28238834]; GW 4064 [PMID 30611723]; GW 7647 [PMID 30611723]; benzo[a]pyrene [PMID 27901495]; cyclosporin A [PMID 20106945, 25562108]; deguelin [PMID 33512557]; dicrotophos [PMID 28302478]; doxorubicin [PMID 29803840]; oleic acid [PMID 30611723]; ozone [PMID 35430440]; picoxystrobin [PMID 33512557]; valproic acid [PMID 29154799].
DHDDS is in a complex with RORA.